IMP biosynthesis via de novo pathway in Idiomarina loihiensis (strain ATCC BAA-735 / DSM 15497 / L2-TR)

Class: Purine metabolism

Sub-pathway: 5-amino-1-(5-phospho-D-ribosyl)imidazole from N(2)-formyl-N(1)-(5-phospho-D-ribosyl)glycinamide
Step 1 of 2: Phosphoribosylformylglycinamidine synthase, gene purL (IL0591), UniProt Q5QWY0, EC 6.3.5.3
  N(2)-formyl-N(1)-(5-phospho-beta-D-ribosyl)glycinamide + L-glutamine + ATP + H2O = 2-formamido-N(1)-(5-O-phospho-beta-D-ribosyl)acetamidine + L-glutamate + ADP + phosphate + H(+) [RHEA:17129]
  Location: Cytoplasm
  Function: Phosphoribosylformylglycinamidine synthase involved in the purines biosynthetic pathway. Catalyzes the ATP-dependent conversion of formylglycinamide ribonucleotide (FGAR) and glutamine to yield formylglycinamidine ribonucleotide (FGAM) and glutamate.
  Evidence for the pathway: by sequence model
Step 2 of 2: Phosphoribosylformylglycinamidine cyclo-ligase, gene purM (IL1661), UniProt Q5QUP9, EC 6.3.3.1
  2-formamido-N(1)-(5-O-phospho-beta-D-ribosyl)acetamidine + ATP = 5-amino-1-(5-phospho-beta-D-ribosyl)imidazole + ADP + phosphate + H(+) [RHEA:23032]
  Location: Cytoplasm
  Evidence for the pathway: by sequence model

Sub-pathway: 5-amino-1-(5-phospho-D-ribosyl)imidazole-4-carboxamide from 5-amino-1-(5-phospho-D-ribosyl)imidazole-4-carboxylate
Step 1 of 2: Phosphoribosylaminoimidazole-succinocarboxamide synthase, gene purC (IL1458), UniProt Q5QU05, EC 6.3.2.6
  5-amino-1-(5-phospho-D-ribosyl)imidazole-4-carboxylate + L-aspartate + ATP = (2S)-2-[5-amino-1-(5-phospho-beta-D-ribosyl)imidazole-4-carboxamido]succinate + ADP + phosphate + 2 H(+) [RHEA:22628]
  Evidence for the pathway: by sequence model
